C4BPB
Organism: Homo sapiens
Identifier: P20851
Protein name: C4b-binding protein beta chain

Regulation collected from pathway and interaction resources:
1. Signalling regulators without a cited paper, each activates C4BPB: FOXA1, FOXA2, FOXA3, NFIA, NFIB, NFIC [Wang]
2. FOXM1 (Forkhead box protein M1) induces transcription of C4BPB [ExTRI, NTNU.Curated; PMID 8598458]
3. FOXP3 (Forkhead box protein P3) regulates transcription of C4BPB [HTRIdb; PMID 20554955]
4. NFIC (Nuclear factor 1 C-type) induces transcription of C4BPB [ExTRI, RegNetwork, TRED, TRRUST, DoRothEA confidence A; PMID 8598458]
5. Binding partners, no direction known: PROS1 [HINT, HPRD; PMID 33961781, 9628846, 12492479]

Intercellular roles and location: ecm, extracellular, secreted